didecyl phthalate
Homo sapiens, Comparative Toxicogenomics Database, MeSH C027718

Didecyl phthalate binds to protein:
- PPARA, PPARD, PPARG, RXRB (PMID 23843199)
